Gene cluster studied by experiment.
Organism: Bifidobacterium breve
Genome: CP000303.1, 707814-714874
Loci: bbr_0526-bbr_0530
Evidence: microarray, high performance anion exchange chromatography, liquid chromatography and mass spectrometry
PMID: 23199239

Genes in order:

Bbr_0525, 1-8 (+): Ribosomal large subunit pseudouridine synthase D
Bbr_0526, 1-1011 (-): transcription factor, LacI,DBD-SUPERFAMILY + 0036955
Bbr_0527, 1227-2153 (+): transporter, TC 3.A.1.1.48
Bbr_0528, 2206-3204 (+): transporter, TC 3.A.1.1.48
Bbr_0529 (lacZ5), 3384-5459 (+): CAZyme, GH42
Bbr_0530, 5715-7061 (+): transporter, TC 3.A.1.1.34

This is galactooligosaccharide degradation locus of Bifidobacterium breve (PUL0285).